superpathway of fatty acid biosynthesis II (plant) (part 2 of 2)

Organisms with evidence: Arabidopsis thaliana
Source: PlantCyc 17.0

Reactions in order (part 2 of 2):
21. a (3R)-3-hydroxydodecanoyl-[acp] => a (2E)-dodec-2-enoyl-[acp] + H2O (EC 4.2.1.59; RXN-9533)
   no enzyme is linked to this step in the database
22. a (2E)-dodec-2-enoyl-[acp] + NADH + H+ => a dodecanoyl-[acp] + NAD+ (EC 1.3.1.9; RXN-9661)
   enzyme: enoyl-[acp] reductase [Brassica napus], gene not recorded (protein enoyl-[acyl-carrier-protein] reductase [NADH], chloroplastic); evidence: PMID 7075600, 6756317, 1912503. Note: Enoyl-[acp] reductase enzymes catalyze the final step in the fatty acid elongation cycle. The enzymes from animals utilize NADPH exclusively, and are specific for the A-form (EC 1.3.1.39). The yeast enzyme is also specific for NADPH, but requires the B-form (EC 1.3.1.10). The enzyme from E. coli can utilize either the B-form of NADPH (EC 1.3.1.10) or NADH (EC 1.3.1.9). Plants appear to have multiple enzymes that can utilize either NADH or NADPH, but only the NADH-dependent enzymes have been characterized so far. Plant enoyl-ACP reductases have been purified from several plants, including avocado mesocarp, spinach leaves and Brassica napus (rape seed) seeds [PMID 3732599, 2194572]. Two forms of enoyl-ACP reductase have been described (type I and type II) which differ with respect to the preferred hydrogen donor (NADPH or NADH) and substrate specificity. The native Brassica napus NADH-specific enoyl-ACP reductase has been purified to near homogeneity and was shown to consist of four identical subunits with a molecular mass of 34 kDa. The enzyme was purified again in 1991, and this time the protein was sequenced, and the sequence was used to locate a gene. The gene was expressed in E. coli, and activity was verified. Southern hybridizations showed that Brassica napus contains two pairs of related enoyl-[acp] reductase genes derived from the two distinct genes found in both its ancestors, Brassica oleracea and B. campestris.
23. a dodecanoyl-[acp] + a malonyl-[acp] + H+ => a 3-oxotetradecanoyl-[acp] + CO2 + ACP (EC 2.3.1.41, 2.3.1.179; RXN-9535)
   enzyme: a dodecanoyl-[acp]:malonyl-[acyl-carrier protein] C-acyltransferase (decarboxylating) [Arabidopsis thaliana], gene not recorded (protein 3-oxoacyl-[acyl-carrier-protein] synthase I, chloroplastic); located in mitochondrial lumen. Note: Plant chloroplasts have three isoforms of ketoacyl-[acp] synthase, encoded by KASI, KASII and KAS III. KAS III is important for the initial condensation, and accepts only uses (C2)-CoA compounds. KAS I is responsible for further chain elongation up to 14-carbon, and thus is responsible for the synthesis of a palmitoyl-[acp]. KAS II condenses a palmitoyl-[acp] with malonyl-ACP to form a stearoyl-[acp]. While KAS I and KAS II use beta-ketoacyl-[acp] as the priming unit, KAS III uses acetyl-CoA. A full length mRNA clone of the KASI gene was obtained, and found to share 89.9% identity to the mature castor bean KAS and 82.6 % amino acid identity to the mature barley KAS12. The transit peptide is 48 amino acid long, followed by a mature polypeptide of 425 amino acids. The gene was deposited at the Plant Gene Register as PGR95-027.
24. a 3-oxotetradecanoyl-[acp] + NADPH + H+ => a (3R)-3-hydroxytetradecanoyl-[acp] + NADP+ (EC 1.1.1.100; RXN-9536)
   enzyme: (R)-3-hydroxymyristoyl-[acyl-carrier-protein]:NADP+ oxidoreductase [Arabidopsis thaliana], encoded by AT1G24360; evidence: PMID 1575676. Note: cDNA clones encoding the fatty-acid- biosynthetic enzyme 3-oxoacyl-[acyl-carrier-protein] reductase, chloroplastic were isolated from an Arabidopsis thaliana leaf library. The N-terminal end of the coding region shows features typical of a stromal-targeting plastid-transit peptide. The deduced amino acid sequences have 41% and 55% identity respectively with the nodG-gene product of Rhizobium meliloti, one of the host-specific genes that restrict infectivity of this bacterium to a small range of host plants.
25. a (3R)-3-hydroxytetradecanoyl-[acp] => a (2E)-tetradec-2-enoyl-[acp] + H2O (EC 4.2.1.59; RXN-9537)
   no enzyme is linked to this step in the database
26. a (2E)-tetradec-2-enoyl-[acp] + NADH + H+ => a myristoyl-[acp] + NAD+ (EC 1.3.1.9; RXN-9662)
   enzyme: enoyl-[acp] reductase [Brassica napus], gene not recorded (protein enoyl-[acyl-carrier-protein] reductase [NADH], chloroplastic); evidence: PMID 7075600, 6756317, 1912503. Note: Enoyl-[acp] reductase enzymes catalyze the final step in the fatty acid elongation cycle. The enzymes from animals utilize NADPH exclusively, and are specific for the A-form (EC 1.3.1.39). The yeast enzyme is also specific for NADPH, but requires the B-form (EC 1.3.1.10). The enzyme from E. coli can utilize either the B-form of NADPH (EC 1.3.1.10) or NADH (EC 1.3.1.9). Plants appear to have multiple enzymes that can utilize either NADH or NADPH, but only the NADH-dependent enzymes have been characterized so far. Plant enoyl-ACP reductases have been purified from several plants, including avocado mesocarp, spinach leaves and Brassica napus (rape seed) seeds [PMID 3732599, 2194572]. Two forms of enoyl-ACP reductase have been described (type I and type II) which differ with respect to the preferred hydrogen donor (NADPH or NADH) and substrate specificity. The native Brassica napus NADH-specific enoyl-ACP reductase has been purified to near homogeneity and was shown to consist of four identical subunits with a molecular mass of 34 kDa. The enzyme was purified again in 1991, and this time the protein was sequenced, and the sequence was used to locate a gene. The gene was expressed in E. coli, and activity was verified. Southern hybridizations showed that Brassica napus contains two pairs of related enoyl-[acp] reductase genes derived from the two distinct genes found in both its ancestors, Brassica oleracea and B. campestris.
27. a myristoyl-[acp] + a malonyl-[acp] + H+ => a 3-oxohexadecanoyl-[acp] + CO2 + ACP (EC 2.3.1.179, 2.3.1.41; RXN-9539)
   enzyme: myristoyl-[acyl-carrier protein]:malonyl-[acyl-carrier protein] C-acyltransferase (decarboxylating) [Arabidopsis thaliana], gene not recorded (protein 3-oxoacyl-[acyl-carrier-protein] synthase I, chloroplastic); located in mitochondrial lumen. Note: Plant chloroplasts have three isoforms of ketoacyl-[acp] synthase, encoded by KASI, KASII and KAS III. KAS III is important for the initial condensation, and accepts only uses (C2)-CoA compounds. KAS I is responsible for further chain elongation up to 14-carbon, and thus is responsible for the synthesis of a palmitoyl-[acp]. KAS II condenses a palmitoyl-[acp] with malonyl-ACP to form a stearoyl-[acp]. While KAS I and KAS II use beta-ketoacyl-[acp] as the priming unit, KAS III uses acetyl-CoA. A full length mRNA clone of the KASI gene was obtained, and found to share 89.9% identity to the mature castor bean KAS and 82.6 % amino acid identity to the mature barley KAS12. The transit peptide is 48 amino acid long, followed by a mature polypeptide of 425 amino acids. The gene was deposited at the Plant Gene Register as PGR95-027.
28. a 3-oxohexadecanoyl-[acp] + NADPH + H+ => a (3R)-3-hydroxyhexadecanoyl-[acp] + NADP+ (EC 1.1.1.100; RXN-9540)
   enzyme: (R)-3-hydroxypalmitoyl-[acyl-carrier-protein]:NADP+ oxidoreductase [Arabidopsis thaliana], encoded by AT1G24360; evidence: PMID 1575676. Note: cDNA clones encoding the fatty-acid- biosynthetic enzyme 3-oxoacyl-[acyl-carrier-protein] reductase, chloroplastic were isolated from an Arabidopsis thaliana leaf library. The N-terminal end of the coding region shows features typical of a stromal-targeting plastid-transit peptide. The deduced amino acid sequences have 41% and 55% identity respectively with the nodG-gene product of Rhizobium meliloti, one of the host-specific genes that restrict infectivity of this bacterium to a small range of host plants.
29. a (3R)-3-hydroxyhexadecanoyl-[acp] => H2O + a (2E)-hexadec-2-enoyl-[acp] (EC 4.2.1.59; 4.2.1.61-RXN)
   no enzyme is linked to this step in the database
30. a (2E)-hexadec-2-enoyl-[acp] + NADH + H+ => a palmitoyl-[acp] + NAD+ (EC 1.3.1.9; RXN-9663)
   enzyme: enoyl-[acp] reductase [Brassica napus], gene not recorded (protein enoyl-[acyl-carrier-protein] reductase [NADH], chloroplastic); evidence: PMID 7075600, 6756317, 1912503. Note: Enoyl-[acp] reductase enzymes catalyze the final step in the fatty acid elongation cycle. The enzymes from animals utilize NADPH exclusively, and are specific for the A-form (EC 1.3.1.39). The yeast enzyme is also specific for NADPH, but requires the B-form (EC 1.3.1.10). The enzyme from E. coli can utilize either the B-form of NADPH (EC 1.3.1.10) or NADH (EC 1.3.1.9). Plants appear to have multiple enzymes that can utilize either NADH or NADPH, but only the NADH-dependent enzymes have been characterized so far. Plant enoyl-ACP reductases have been purified from several plants, including avocado mesocarp, spinach leaves and Brassica napus (rape seed) seeds [PMID 3732599, 2194572]. Two forms of enoyl-ACP reductase have been described (type I and type II) which differ with respect to the preferred hydrogen donor (NADPH or NADH) and substrate specificity. The native Brassica napus NADH-specific enoyl-ACP reductase has been purified to near homogeneity and was shown to consist of four identical subunits with a molecular mass of 34 kDa. The enzyme was purified again in 1991, and this time the protein was sequenced, and the sequence was used to locate a gene. The gene was expressed in E. coli, and activity was verified. Southern hybridizations showed that Brassica napus contains two pairs of related enoyl-[acp] reductase genes derived from the two distinct genes found in both its ancestors, Brassica oleracea and B. campestris.
31. a palmitoyl-[acp] + H2O => palmitate + ACP + H+ (EC 3.1.2.14; RXN-9549)
   enzyme: acyl-lipid thioesterase [Arabidopsis thaliana], encoded by AT1G35290
32. palmitate + coenzyme A + ATP => palmitoyl-CoA + pyrophosphate + AMP (EC 6.2.1.3; RXN-9623)
   enzyme: long-chain-fatty-acid-CoA ligase [Arabidopsis thaliana], encoded by AT3G05970, AT4G11030, AT5G27600, AT1G77590, AT2G04350, AT2G47240, AT1G64400, AT4G23850
   enzyme: long-chain-fatty-acid-CoA ligase [Arabidopsis thaliana], encoded by AT1G49430; evidence: PMID 12177484, 14973169. Note: The Arabidopsis genome contains nine functional genes encoding long-chain acyl-CoA synthetase - LACS1, LACS2, LACS3, LACS4, LACS5, LACS6, LACS7, LACS8 and LACS9. Genetic and biochemical evidence have sorted the physiological roles of some of them. LACS2 is required for cutin biosynthesis. LACS2 was shown to activate the cutin monomer 16-hydroxypalmitate. The resulted 16-hydroxypalmitoyl-CoA is a substrate for the second hydroxylation to yield another cutin monomer, 10,16-dihydroxypalmitate. The LACS2 mutant shows defects in the cutin layer. Mutant plants have reduced leaf size, reduced seed production, and lower rates of seed germination and seedling growth.
33. a dodecanoyl-[acp] + H2O => ACP + laurate + H+ (EC 3.1.2.21; 3.1.2.21-RXN)
   no enzyme is linked to this step in the database
   follows step 22
34. laurate + coenzyme A + ATP => lauroyl-CoA + pyrophosphate + AMP (EC 6.2.1.2, 6.2.1.3; RXN-16393)
   no enzyme is linked to this step in the database
[stearate biosynthesis II (bacteria and plants)]
35. a palmitoyl-[acp] + a malonyl-[acp] + H+ => a 3-oxooctadecanoyl-[acp] + CO2 + ACP (EC 2.3.1.41; RXN-9632)
   enzyme: 3-ketostearoyl-[acp] synthase [Arabidopsis thaliana], encoded by KASII (AT1G74960); located in plastid stroma; evidence: PMID 12148534. Note: Plant chloroplasts have three isoforms of ketoacyl-[acp] synthase, encoded by KASI, KASII and KAS III. KAS III is important for the initial condensation, and accepts only uses (C2)-CoA compounds. KAS I is responsible for further chain elongation up to 14-carbon, and thus is responsible for the synthesis of a palmitoyl-[acp]. KAS II condenses a palmitoyl-[acp] with malonyl-ACP to form a stearoyl-[acp]. While KAS I and KAS II use beta-ketoacyl-[acp] as the priming unit, KAS III uses acetyl-CoA. The Arabidopsis mitochondrion is also capable of fatty acid synthesis. The single mitochondrial KAS performs all three types of condensation reactions found in chloroplast. The fab1 mutant of Arabidopsis is partially deficient in activity of beta-ketoacyl-[acyl carrier protein] synthase II (KASII). This defect results in increased levels of 16:0 fatty acid and is associated with damage and death of the mutants at low temperature. Transformation of fab1 plants with a cDNA from Brassica napus encoding a KAS II enzyme resulted in complementation of both mutant phenotypes. The fab1 mutation is a single nucleotide change in Arabidopsis KAS2 that results in a Leu337Phe substitution.
36. a 3-oxooctadecanoyl-[acp] + NADPH + H+ => a (3R)-3-hydroxyoctadecanoyl-[acp] + NADP+ (EC 1.1.1.100; RXN-9633)
   enzyme: (R)-3-hydroxystearoyl-[acyl-carrier-protein]:NADP+ oxidoreductase [Arabidopsis thaliana], encoded by AT1G24360; evidence: PMID 1575676. Note: cDNA clones encoding the fatty-acid- biosynthetic enzyme 3-oxoacyl-[acyl-carrier-protein] reductase, chloroplastic were isolated from an Arabidopsis thaliana leaf library. The N-terminal end of the coding region shows features typical of a stromal-targeting plastid-transit peptide. The deduced amino acid sequences have 41% and 55% identity respectively with the nodG-gene product of Rhizobium meliloti, one of the host-specific genes that restrict infectivity of this bacterium to a small range of host plants.
37. a (3R)-3-hydroxyoctadecanoyl-[acp] => a (2E)-octadec-2-enoyl-[acp] + H2O (EC 4.2.1.59; RXN-9634)
   no enzyme is linked to this step in the database
38. a (2E)-octadec-2-enoyl-[acp] + NADH + H+ => a stearoyl-[acp] + NAD+ (EC 1.3.1.9; RXN-9635)
   enzyme: enoyl-[acp] reductase [Brassica napus], gene not recorded (protein enoyl-[acyl-carrier-protein] reductase [NADH], chloroplastic); evidence: PMID 7075600, 6756317, 1912503. Note: Enoyl-[acp] reductase enzymes catalyze the final step in the fatty acid elongation cycle. The enzymes from animals utilize NADPH exclusively, and are specific for the A-form (EC 1.3.1.39). The yeast enzyme is also specific for NADPH, but requires the B-form (EC 1.3.1.10). The enzyme from E. coli can utilize either the B-form of NADPH (EC 1.3.1.10) or NADH (EC 1.3.1.9). Plants appear to have multiple enzymes that can utilize either NADH or NADPH, but only the NADH-dependent enzymes have been characterized so far. Plant enoyl-ACP reductases have been purified from several plants, including avocado mesocarp, spinach leaves and Brassica napus (rape seed) seeds [PMID 3732599, 2194572]. Two forms of enoyl-ACP reductase have been described (type I and type II) which differ with respect to the preferred hydrogen donor (NADPH or NADH) and substrate specificity. The native Brassica napus NADH-specific enoyl-ACP reductase has been purified to near homogeneity and was shown to consist of four identical subunits with a molecular mass of 34 kDa. The enzyme was purified again in 1991, and this time the protein was sequenced, and the sequence was used to locate a gene. The gene was expressed in E. coli, and activity was verified. Southern hybridizations showed that Brassica napus contains two pairs of related enoyl-[acp] reductase genes derived from the two distinct genes found in both its ancestors, Brassica oleracea and B. campestris.
39. a stearoyl-[acp] + H2O => stearate + ACP + H+ (EC 3.1.2.14; RXN-9548)
   no enzyme is linked to this step in the database
40. stearate + coenzyme A + ATP => stearoyl-CoA + AMP + pyrophosphate (EC 6.2.1.3; RXN-16380)
   no enzyme is linked to this step in the database
[oleate biosynthesis I (plants)]
41. a stearoyl-[acp] + 2 reduced ferredoxin [iron-sulfur] cluster + dioxygen + 2 H+ => an oleoyl-[acp] + 2 oxidized ferredoxin [iron-sulfur] cluster + 2 H2O (EC 1.14.19.2; RXN-7903)
   enzyme: stearoyl-ACP desaturase [Persea americana], gene not recorded; located in plastid
42. an oleoyl-[acp] + H2O => ACP + oleate + H+ (EC 3.1.2.14; 3.1.2.14-RXN)
   no enzyme is linked to this step in the database
43. oleate + coenzyme A + ATP => oleoyl-CoA + AMP + pyrophosphate (EC 6.2.1.3; RXN-9644)
   enzyme: long-chain-fatty-acid-CoA ligase [Arabidopsis thaliana], encoded by AT3G05970, AT4G11030, AT5G27600, AT1G77590, AT2G04350, AT2G47240, AT1G64400, AT4G23850
   enzyme: long-chain-fatty-acid-CoA ligase [Arabidopsis thaliana], encoded by AT1G49430; evidence: PMID 12177484, 14973169. Note: The Arabidopsis genome contains nine functional genes encoding long-chain acyl-CoA synthetase - LACS1, LACS2, LACS3, LACS4, LACS5, LACS6, LACS7, LACS8 and LACS9. Genetic and biochemical evidence have sorted the physiological roles of some of them. LACS2 is required for cutin biosynthesis. LACS2 was shown to activate the cutin monomer 16-hydroxypalmitate. The resulted 16-hydroxypalmitoyl-CoA is a substrate for the second hydroxylation to yield another cutin monomer, 10,16-dihydroxypalmitate. The LACS2 mutant shows defects in the cutin layer. Mutant plants have reduced leaf size, reduced seed production, and lower rates of seed germination and seedling growth.

Genes (14): Fab D, AT1G24360, AT2G22230, AT1G35290, AT3G05970, AT4G11030, AT1G49430, AT5G27600, AT1G77590, AT2G04350, AT2G47240, AT1G64400, AT4G23850, KASII
